HK1 (hexokinase 1)
Signalling relations curated in SPIKE. Organism: Homo sapiens.

Upstream: HIF-1 activates (+) HK1 by transcription regulation [Hirota 2002, PMID 14517667]
Interacts with: ENO2 (IP) [PMID 16169070]; VDAC1 (IP) [PMID 16189514]; SCMH1 (IP) [PMID 16169070, 16713569]